Relations of Homo sapiens MATR3 in PhosphoSitePlus, through Pathway Commons

MATR3 has its phosphorylation controlled by ATM [PMID 15302935, 18452278, 18669648, 19276368, 19651622, 19690332 and 19 more]; CHEK1 [PMID 17287340, 18220336, 18452278, 18669648, 18707149, 19276368 and 33 more].